EC 2.4.1.280: N,N'-diacetylchitobiose phosphorylase

Class: Transferases (EC 2.-.-.-) > Glycosyltransferases (EC 2.4.-.-) > Hexosyltransferases (EC 2.4.1.-)
Reaction catalysed:
- N,N'-diacetylchitobiose + phosphate = N-acetyl-alpha-D-glucosamine 1-phosphate + N-acetyl-D-glucosamine
Rhea reactions: N,N'-diacetylchitobiose + phosphate = N-acetyl-alpha-D-glucosamine 1-phosphate + N-acetyl-D-glucosamine (RHEA:32527)
Comments:
- The enzyme is specific for N,N'-diacetylchitobiose and does not phosphorylyze other N-acetylchitooligosaccharides, cellobiose, trehalose, lactose, maltose or sucrose.

Swiss-Prot proteins (2 in 2 organisms):
- Vibrio furnissii: chbP (Q9F8X1)
- Vibrio proteolyticus (Aeromonas proteolytica): chbP (Q76IQ9)
